bisperoxovanadium
Homo sapiens, Comparative Toxicogenomics Database, MeSH C472777

Bisperoxovanadium results in decreased expression of mRNA:
- LTC4S (PMID 12574384)

Bisperoxovanadium affects the localization of protein:
- NFATC2 (PMID 12493747)

Bisperoxovanadium results in increased expression of mRNA:
- PTGS2 (PMID 12493747)

Interactions in context:
- LAT protein affects the reaction [bisperoxovanadium results in increased expression of PTGS2 mRNA] (PMID 12493747)
- LCK protein affects the reaction [bisperoxovanadium results in increased expression of PTGS2 mRNA] (PMID 12493747)
- bisperoxovanadium promotes the reaction [NFATC2 protein binds to PTGS2 promoter] (PMID 12493747)
- NFATC2 protein affects the reaction [bisperoxovanadium results in increased expression of PTGS2 mRNA] (PMID 12493747)
- 8-(N,N-diethylamino)octyl-3,4,5-trimethoxybenzoate inhibits the reaction [bisperoxovanadium results in increased expression of PTGS2 mRNA] (PMID 12493747)
- Calcium affects the reaction [bisperoxovanadium results in increased expression of PTGS2 mRNA] (PMID 12493747)
- Colforsin promotes the reaction [bisperoxovanadium results in increased expression of PTGS2 mRNA] (PMID 12493747)
- Cyclosporine inhibits the reaction [bisperoxovanadium results in increased expression of PTGS2 mRNA] (PMID 12493747)
- PTPN2 protein affects the reaction [bisperoxovanadium results in increased expression of PTGS2 mRNA] (PMID 12493747)
- PTPN6 protein affects the reaction [bisperoxovanadium results in increased expression of PTGS2 mRNA] (PMID 12493747)
- Tacrolimus inhibits the reaction [bisperoxovanadium results in increased expression of PTGS2 mRNA] (PMID 12493747)
- ZAP70 protein affects the reaction [bisperoxovanadium results in increased expression of PTGS2 mRNA] (PMID 12493747)
